Air Pollutants (part 11 of 49)
Mus musculus, Comparative Toxicogenomics Database, MeSH D000393

- [Air Pollutants results in increased abundance of Ozone] which results in increased expression of CTSS mRNA (PMID 34911549)
- [Air Pollutants results in increased abundance of Particulate Matter] which results in increased expression of CTSS mRNA (PMID 32579111)
- [Air Pollutants results in increased abundance of [Ozone co-treated with Soot]] which results in increased expression of CTSZ mRNA (PMID 34911549)
- [Air Pollutants results in increased abundance of [Ozone co-treated with Soot]] which results in decreased expression of CTTNBP2 mRNA (PMID 34911549)
- [Air Pollutants results in increased abundance of Ozone] which results in decreased expression of CTTNBP2 mRNA (PMID 27106289, 34911549)
- [Air Pollutants results in increased abundance of Particulate Matter] which results in increased expression of CTXN3 mRNA (PMID 32579111, 32780721)
- [Air Pollutants results in increased abundance of Particulate Matter] which results in decreased expression of CUL4A mRNA (PMID 29883952)
- [Air Pollutants results in increased abundance of Ozone] which results in increased expression of CUL4B mRNA (PMID 34911549)
- [Air Pollutants results in increased abundance of Particulate Matter] which results in increased expression of CUL4B mRNA (PMID 32579111)
- [Air Pollutants results in increased abundance of Soot] which results in increased expression of CUL4B mRNA (PMID 34911549)
- [Air Pollutants results in increased abundance of Ozone] which results in decreased expression of CUL9 mRNA (PMID 27106289, 34911549)
- [Air Pollutants results in increased abundance of Particulate Matter] which results in increased expression of CUL9 mRNA (PMID 32579111)
- [Air Pollutants results in increased abundance of [Ozone co-treated with Soot]] which results in increased expression of CUTAL mRNA (PMID 34911549)
- [Air Pollutants results in increased abundance of Ozone] which results in increased expression of CUTAL mRNA (PMID 34911549)
- [Air Pollutants results in increased abundance of Particulate Matter] which results in increased expression of CUX2 mRNA (PMID 32579111)
- [Air Pollutants results in increased abundance of Particulate Matter] which results in increased expression of CUZD1 mRNA (PMID 39002939)
- [Air Pollutants results in increased abundance of Particulate Matter] which results in increased expression of CWC15 mRNA (PMID 32579111)
- [Air Pollutants results in increased abundance of Ozone] which results in increased expression of CWH43 mRNA (PMID 27106289)
- [Air Pollutants results in increased abundance of Particulate Matter] which results in increased expression of CX3CL1 mRNA (PMID 32579111)
- [Air Pollutants results in increased abundance of [Ozone co-treated with Soot]] which results in decreased expression of CX3CR1 mRNA (PMID 34911549)
- [Air Pollutants results in increased abundance of Ozone] which results in decreased expression of CX3CR1 mRNA (PMID 34911549)
- [Air Pollutants results in increased abundance of Particulate Matter] which results in decreased expression of CX3CR1 mRNA (PMID 36008994)
- [Air Pollutants results in increased abundance of [Ozone co-treated with Soot]] which results in increased expression of CXADR mRNA (PMID 34911549)
- [Air Pollutants results in increased abundance of Ozone] which results in increased expression of CXADR mRNA (PMID 34911549)
- [Air Pollutants results in increased abundance of [Ozone co-treated with Soot]] which results in increased expression of CXCL1 mRNA (PMID 34911549)
- [Air Pollutants results in increased abundance of Ozone] which affects the expression of CXCL1 protein (PMID 22066571)
- [[Air Pollutants results in increased abundance of Ozone] which co-treated with Ovalbumin] results in increased expression of CXCL1 mRNA (PMID 24188200)
- [Air Pollutants results in increased abundance of Ozone] which results in increased expression of CXCL1 mRNA (PMID 26203683, 27106289, 34911549)
- [Air Pollutants results in increased abundance of Ozone] which results in increased expression of CXCL1 protein (PMID 22474022, 23019345, 25010831)
- [[Air Pollutants results in increased abundance of Particulate Matter] which co-treated with Ovalbumin] results in increased expression of CXCL1 mRNA (PMID 32846909)
- [Air Pollutants results in increased abundance of Particulate Matter] which results in decreased expression of CXCL1 mRNA (PMID 29883952)
- [Air Pollutants results in increased abundance of Particulate Matter] which results in increased expression of and results in increased secretion of CXCL1 protein (PMID 30682754)
- [Air Pollutants results in increased abundance of Particulate Matter] which results in increased expression of CXCL1 mRNA (PMID 30682754, 32846909, 33241196)
- [Air Pollutants results in increased abundance of Particulate Matter] which results in increased expression of CXCL1 protein (PMID 35795853)
- salvianolic acid B inhibits the reaction [[Air Pollutants results in increased abundance of Particulate Matter] which results in increased expression of CXCL1 mRNA] (PMID 35795853)
- salvianolic acid B inhibits the reaction [[Air Pollutants results in increased abundance of Particulate Matter] which results in increased expression of CXCL1 protein] (PMID 35795853)
- sodium bisulfide inhibits the reaction [[Air Pollutants results in increased abundance of Ozone] which results in increased expression of CXCL1 protein] (PMID 25010831)
- ST2825 inhibits the reaction [[Air Pollutants results in increased abundance of Particulate Matter] which results in increased expression of CXCL1 mRNA] (PMID 35795853)
- ST2825 inhibits the reaction [[Air Pollutants results in increased abundance of Particulate Matter] which results in increased expression of CXCL1 protein] (PMID 35795853)
- TNFRSF1A affects the reaction [[Air Pollutants results in increased abundance of Ozone] which affects the expression of CXCL1 protein] (PMID 22066571)
- [Air Pollutants results in increased abundance of [Ozone co-treated with Soot]] which results in increased expression of CXCL10 mRNA (PMID 34911549)
- [Air Pollutants results in increased abundance of Ozone] which affects the expression of CXCL10 protein (PMID 22066571)
- TNFRSF1A affects the reaction [[Air Pollutants results in increased abundance of Ozone] which affects the expression of CXCL10 protein] (PMID 22066571)
- [Air Pollutants results in increased abundance of [Carbon Monoxide co-treated with Nitrogen Oxides co-treated with Sulfur Dioxide]] which results in increased expression of CXCL11 mRNA (PMID 29621558)
- [Air Pollutants results in increased abundance of Particulate Matter] which results in increased expression of CXCL11 mRNA (PMID 29621558, 36008994)
- [Air Pollutants results in increased abundance of Ozone] which results in decreased expression of CXCL13 mRNA (PMID 34911549)
- [Air Pollutants results in increased abundance of Particulate Matter] which results in increased expression of CXCL13 mRNA (PMID 36068749)
- [Air Pollutants results in increased abundance of [Ozone co-treated with Soot]] which results in decreased expression of CXCL14 mRNA (PMID 34911549)
- [Air Pollutants results in increased abundance of Ozone] which affects the expression of CXCL2 protein (PMID 22066571)
- [Air Pollutants results in increased abundance of Ozone] which results in increased expression of CXCL2 mRNA (PMID 26203683)
- [Air Pollutants results in increased abundance of Particulate Matter] which results in increased expression of CXCL2 mRNA (PMID 36008994)
- [MBL1 co-treated with MBL2] promotes the reaction [[Air Pollutants results in increased abundance of Ozone] which results in increased expression of CXCL2 mRNA] (PMID 27106289)
- TNFRSF1A affects the reaction [[Air Pollutants results in increased abundance of Ozone] which affects the expression of CXCL2 protein] (PMID 22066571)
- [Air Pollutants results in increased abundance of Ozone] which results in increased expression of CXCL3 mRNA (PMID 27106289, 34911549)
- [Air Pollutants results in increased abundance of Particulate Matter] which results in increased expression of CXCL3 mRNA (PMID 36008994)
- [Air Pollutants results in increased abundance of [Ozone co-treated with Soot]] which results in increased expression of CXCL5 mRNA (PMID 34911549)
- [Air Pollutants results in increased abundance of Ozone] which results in increased expression of CXCL5 mRNA (PMID 27106289)
- [Air Pollutants results in increased abundance of Particulate Matter] which results in increased expression of CXCL5 mRNA (PMID 30682754)
- [Air Pollutants results in increased abundance of Particulate Matter] which results in increased expression of CXCL8 mRNA (PMID 34331613)
- [Air Pollutants results in increased abundance of Particulate Matter] which results in decreased expression of CXCL9 mRNA (PMID 29883952)
- [Air Pollutants results in increased abundance of [Ozone co-treated with Soot]] which results in increased expression of CXCR1 mRNA (PMID 34911549)
- [Air Pollutants results in increased abundance of Ozone] which results in increased expression of CXCR1 mRNA (PMID 34911549)
- [Air Pollutants results in increased abundance of Soot] which results in increased expression of CXCR1 mRNA (PMID 34911549)
- [Air Pollutants results in increased abundance of Soot] which results in increased expression of CXCR2 mRNA (PMID 34911549)
- [Air Pollutants results in increased abundance of Particulate Matter] which results in decreased expression of CXCR3 mRNA (PMID 34356074)
- [Air Pollutants results in increased abundance of [Ozone co-treated with Soot]] which results in decreased expression of CXCR4 mRNA (PMID 34911549)
- [Air Pollutants results in increased abundance of Ozone] which results in decreased expression of CXCR4 mRNA (PMID 34911549)
- [Air Pollutants results in increased abundance of [Ozone co-treated with Soot]] which results in decreased expression of CXCR5 mRNA (PMID 34911549)
- [Air Pollutants results in increased abundance of Ozone] which results in decreased expression of CXCR5 mRNA (PMID 34911549)
- [Air Pollutants results in increased abundance of Particulate Matter] which results in increased expression of CXCR6 mRNA (PMID 32846909)
- [Air Pollutants results in increased abundance of [Ozone co-treated with Soot]] which results in increased expression of CYB561D2 mRNA (PMID 34911549)
- [Air Pollutants results in increased abundance of Particulate Matter] which results in increased expression of CYB5A mRNA (PMID 32579111)
- [Air Pollutants results in increased abundance of [Ozone co-treated with Soot]] which results in decreased expression of CYBB mRNA (PMID 34911549)
- [Air Pollutants results in increased abundance of [Ozone co-treated with Soot]] which results in increased expression of CYBB mRNA (PMID 34911549)
- [Air Pollutants results in increased abundance of Ozone] which results in increased expression of CYBB mRNA (PMID 34911549)
- [Air Pollutants results in increased abundance of Particulate Matter] which results in increased expression of CYBB mRNA (PMID 34037319)
- [Air Pollutants results in increased abundance of Particulate Matter] which results in increased expression of CYBB protein (PMID 33780121, 34037319)
- [Air Pollutants results in increased abundance of Soot] which results in increased expression of CYBB mRNA (PMID 34911549)
- Oils, Volatile inhibits the reaction [[Air Pollutants results in increased abundance of Particulate Matter] which results in increased expression of CYBB mRNA] (PMID 34037319)
- Oils, Volatile inhibits the reaction [[Air Pollutants results in increased abundance of Particulate Matter] which results in increased expression of CYBB protein] (PMID 34037319)
- [Air Pollutants results in increased abundance of [Ozone co-treated with Soot]] which results in decreased expression of CYBRD1 mRNA (PMID 34911549)
- [Air Pollutants results in increased abundance of Particulate Matter] which results in increased expression of CYCS mRNA (PMID 32579111)
- [Air Pollutants results in increased abundance of Particulate Matter] which results in increased expression of CYFIP2 mRNA (PMID 32579111)
- [Air Pollutants results in increased abundance of [Ozone co-treated with Soot]] which results in decreased expression of CYP1A1 mRNA (PMID 34911549)
- [Air Pollutants results in increased abundance of Particulate Matter] which results in decreased expression of CYP1A1 mRNA (PMID 39002939)
- [Air Pollutants results in increased abundance of Particulate Matter] which results in increased expression of CYP1A1 mRNA (PMID 32846909)
- [Air Pollutants results in increased abundance of [Ozone co-treated with Soot]] which results in decreased expression of CYP27A1 mRNA (PMID 34911549)
- [Air Pollutants results in increased abundance of Ozone] which results in decreased expression of CYP27A1 mRNA (PMID 34911549)
- [Air Pollutants results in increased abundance of Particulate Matter] which results in decreased expression of CYP27A1 mRNA (PMID 36858098)
- [Air Pollutants results in increased abundance of Particulate Matter] which results in decreased expression of CYP27B1 mRNA (PMID 29883952)
- [Air Pollutants results in increased abundance of [Ozone co-treated with Soot]] which results in decreased expression of CYP2AB1 mRNA (PMID 34911549)
- [Air Pollutants results in increased abundance of Ozone] which results in decreased expression of CYP2AB1 mRNA (PMID 34911549)
- [Air Pollutants results in increased abundance of Ozone] which results in increased expression of CYP2C38 mRNA (PMID 27106289)
- [Air Pollutants results in increased abundance of Particulate Matter] which results in decreased expression of CYP2D11 mRNA (PMID 32780721)
- [Air Pollutants results in increased abundance of [Ozone co-treated with Soot]] which results in decreased expression of CYP2D22 mRNA (PMID 34911549)
- [Air Pollutants results in increased abundance of Ozone] which results in decreased expression of CYP2D22 mRNA (PMID 34911549)
- [Air Pollutants results in increased abundance of [Ozone co-treated with Soot]] which results in decreased expression of CYP2E1 mRNA (PMID 34911549)
- [Air Pollutants results in increased abundance of [Ozone co-treated with Soot]] which results in decreased expression of CYP2F2 mRNA (PMID 34911549)
- [Air Pollutants results in increased abundance of Ozone] which results in decreased expression of CYP2F2 mRNA (PMID 34911549)
- [Air Pollutants results in increased abundance of Ozone] which results in decreased expression of CYP2J9 mRNA (PMID 27106289, 34911549)
- [Air Pollutants results in increased abundance of Particulate Matter] which results in increased expression of CYP2J9 mRNA (PMID 32579111)
- [Air Pollutants results in increased abundance of Ozone] which results in decreased expression of CYP2S1 mRNA (PMID 34911549)
- [Air Pollutants results in increased abundance of [Ozone co-treated with Soot]] which results in increased expression of CYP3A13 mRNA (PMID 34911549)
- [Air Pollutants results in increased abundance of Ozone] which results in increased expression of CYP3A13 mRNA (PMID 34911549)
- [Air Pollutants results in increased abundance of Ozone] which results in decreased expression of CYP3A16 mRNA (PMID 27106289)
- [Air Pollutants results in increased abundance of Particulate Matter] which results in decreased expression of CYP3A57 mRNA (PMID 29883952)
- [Air Pollutants results in increased abundance of Particulate Matter] which results in increased expression of CYP46A1 mRNA (PMID 32579111)
- [Air Pollutants results in increased abundance of Ozone] which results in decreased expression of CYP4A14 mRNA (PMID 27106289)
- [Air Pollutants results in increased abundance of [Ozone co-treated with Soot]] which results in decreased expression of CYP4B1 mRNA (PMID 34911549)
- [Air Pollutants results in increased abundance of Ozone] which results in decreased expression of CYP4B1 mRNA (PMID 34911549)
- [Air Pollutants results in increased abundance of Particulate Matter] which affects the expression of CYP4F15 mRNA (PMID 32636363)
- [Air Pollutants results in increased abundance of [Ozone co-treated with Soot]] which results in increased expression of CYP4F16 mRNA (PMID 34911549)
- [Air Pollutants results in increased abundance of Ozone] which results in increased expression of CYP4F16 mRNA (PMID 34911549)
- [Air Pollutants results in increased abundance of Ozone] which results in decreased expression of CYP4F18 mRNA (PMID 34911549)
- [Air Pollutants results in increased abundance of Particulate Matter] which results in decreased expression of CYP4V3 mRNA (PMID 29883952)
- [Air Pollutants results in increased abundance of Particulate Matter] which results in increased expression of CYP51 mRNA (PMID 32579111)
- [Air Pollutants results in increased abundance of Particulate Matter] which results in increased expression of CYP7A1 mRNA (PMID 32780721, 36858098)
- [Air Pollutants results in increased abundance of [Ozone co-treated with Soot]] which results in increased expression of CYP7B1 mRNA (PMID 34911549)
- [Air Pollutants results in increased abundance of Ozone] which results in increased expression of CYP7B1 mRNA (PMID 24381131, 34911549)
- [Air Pollutants results in increased abundance of Particulate Matter] which results in decreased expression of CYP8B1 mRNA (PMID 36858098)
- [Air Pollutants results in increased abundance of [Ozone co-treated with Soot]] which results in decreased expression of CYRIA mRNA (PMID 34911549)
- [Air Pollutants results in increased abundance of [Ozone co-treated with Soot]] which results in increased expression of CYS1 mRNA (PMID 34911549)
- [Air Pollutants results in increased abundance of Ozone] which results in increased expression of CYS1 mRNA (PMID 34911549)
- [Air Pollutants results in increased abundance of [Ozone co-treated with Soot]] which results in increased expression of CYSTM1 mRNA (PMID 34911549)
- [Air Pollutants results in increased abundance of Ozone] which results in increased expression of CYSTM1 mRNA (PMID 34911549)
- [Air Pollutants results in increased abundance of [Ozone co-treated with Soot]] which results in decreased expression of CYTH3 mRNA (PMID 34911549)
- [Air Pollutants results in increased abundance of Ozone] which results in increased expression of CYTH4 mRNA (PMID 34911549)
- [Air Pollutants results in increased abundance of Particulate Matter] which results in decreased expression of CYTIP mRNA (PMID 36008994)
- [Air Pollutants results in increased abundance of [Ozone co-treated with Soot]] which results in decreased expression of CYTL1 mRNA (PMID 34911549)
- [Air Pollutants results in increased abundance of Ozone] which results in decreased expression of CYTL1 mRNA (PMID 34911549)
- [Air Pollutants results in increased abundance of [Ozone co-treated with Soot]] which results in decreased expression of CYYR1 mRNA (PMID 34911549)
- [Air Pollutants results in increased abundance of Particulate Matter] which affects the expression of CYYR1 mRNA (PMID 29883952)
- [Air Pollutants results in increased abundance of Particulate Matter] which results in decreased expression of D17H6S56E-5 mRNA (PMID 36008994)
- [Air Pollutants results in increased abundance of Particulate Matter] which results in increased expression of D5ERTD605E mRNA (PMID 29883952)
- [Air Pollutants results in increased abundance of Particulate Matter] which results in decreased expression of D7ERTD443E mRNA (PMID 29883952)
- [Air Pollutants results in increased abundance of [Ozone co-treated with Soot]] which results in increased expression of DAB1 mRNA (PMID 34911549)
- [Air Pollutants results in increased abundance of Particulate Matter] which results in increased expression of DAB2IP mRNA (PMID 32579111)
- [Air Pollutants results in increased abundance of [Ozone co-treated with Soot]] which results in decreased expression of DACH1 mRNA (PMID 34911549)
- [Air Pollutants results in increased abundance of Ozone] which results in decreased expression of DACH1 mRNA (PMID 27106289)
- [Air Pollutants results in increased abundance of Particulate Matter] which results in increased expression of DACT2 mRNA (PMID 32579111)
- [Air Pollutants results in increased abundance of Particulate Matter] which results in increased expression of DAG1 mRNA (PMID 32579111)
- [Air Pollutants results in increased abundance of Soot] which results in increased expression of DAG1 mRNA (PMID 34911549)
- [Air Pollutants results in increased abundance of Particulate Matter] which results in increased expression of DAGLA mRNA (PMID 32579111)
- [Air Pollutants results in increased abundance of Particulate Matter] which results in increased expression of DAPK1 mRNA (PMID 32579111)
- [Air Pollutants results in increased abundance of [Ozone co-treated with Soot]] which results in increased expression of DARS2 mRNA (PMID 34911549)
- [Air Pollutants results in increased abundance of Ozone] which results in increased expression of DARS2 mRNA (PMID 34911549)
- [Air Pollutants results in increased abundance of Particulate Matter] which results in increased expression of DAXX mRNA (PMID 36008994)
- [Air Pollutants results in increased abundance of [Ozone co-treated with Soot]] which results in increased expression of DBF4 mRNA (PMID 34911549)
- [Air Pollutants results in increased abundance of Ozone] which results in increased expression of DBF4 mRNA (PMID 34911549)
- [Air Pollutants results in increased abundance of [Ozone co-treated with Soot]] which results in increased expression of DBI mRNA (PMID 34911549)
- [Air Pollutants results in increased abundance of Particulate Matter] which results in increased expression of DBN1 mRNA (PMID 32579111)
- [Air Pollutants results in increased abundance of [Ozone co-treated with Soot]] which results in decreased expression of DBP mRNA (PMID 34911549)
- [Air Pollutants results in increased abundance of Ozone] which results in decreased expression of DBP mRNA (PMID 34911549)
- [Air Pollutants results in increased abundance of Particulate Matter] which results in decreased expression of DBP mRNA (PMID 36008994, 36068749)
- [Air Pollutants results in increased abundance of Particulate Matter] which results in increased expression of DBP mRNA (PMID 32780721, 32846909, 33241196)
- [Air Pollutants results in increased abundance of Particulate Matter] which results in decreased expression of DBPHT2 mRNA (PMID 39002939)
- [Air Pollutants results in increased abundance of [Ozone co-treated with Soot]] which results in decreased expression of DCAF6 mRNA (PMID 34911549)
- [Air Pollutants results in increased abundance of Particulate Matter] which results in increased expression of DCAF7 mRNA (PMID 32579111)
- [Air Pollutants results in increased abundance of Particulate Matter] which results in increased expression of DCAKD mRNA (PMID 32579111)
- [Air Pollutants results in increased abundance of [Ozone co-treated with Soot]] which results in increased expression of DCBLD2 mRNA (PMID 34911549)
- [Air Pollutants results in increased abundance of Ozone] which results in increased expression of DCBLD2 mRNA (PMID 34911549)
- [Air Pollutants results in increased abundance of Particulate Matter] which results in increased expression of DCBLD2 mRNA (PMID 34356074, 36008994)
- [Air Pollutants results in increased abundance of Particulate Matter] which results in decreased expression of DCC mRNA (PMID 29883952)
- [Air Pollutants results in increased abundance of [Ozone co-treated with Soot]] which results in increased expression of DCDC2A mRNA (PMID 34911549)
- [Air Pollutants results in increased abundance of Particulate Matter] which results in increased expression of DCDC2A mRNA (PMID 32579111)
- [Air Pollutants results in increased abundance of [Ozone co-treated with Soot]] which results in decreased expression of DCHS1 mRNA (PMID 34911549)
- [Air Pollutants results in increased abundance of Particulate Matter] which results in increased expression of DCHS1 mRNA (PMID 32579111)
- [Air Pollutants results in increased abundance of [Ozone co-treated with Soot]] which results in increased expression of DCK mRNA (PMID 34911549)
- [Air Pollutants results in increased abundance of Ozone] which results in increased expression of DCK mRNA (PMID 34911549)
- [Air Pollutants results in increased abundance of Soot] which results in increased expression of DCK mRNA (PMID 34911549)
- [Air Pollutants results in increased abundance of [Ozone co-treated with Soot]] which results in decreased expression of DCLK2 mRNA (PMID 34911549)
- [Air Pollutants results in increased abundance of Ozone] which results in decreased expression of DCN mRNA (PMID 34911549)
- [Air Pollutants results in increased abundance of [Ozone co-treated with Soot]] which results in decreased expression of DCP1B mRNA (PMID 34911549)
- [Air Pollutants results in increased abundance of Ozone] which results in decreased expression of DCST1 mRNA (PMID 27106289)
- [Air Pollutants results in increased abundance of [Ozone co-treated with Soot]] which results in increased expression of DCTD mRNA (PMID 34911549)
- [Air Pollutants results in increased abundance of Ozone] which results in increased expression of DCTD mRNA (PMID 27106289, 34911549)
- [Air Pollutants results in increased abundance of Particulate Matter] which results in increased expression of DCTN1 mRNA (PMID 32579111)
- [Air Pollutants results in increased abundance of [Ozone co-treated with Soot]] which results in increased expression of DCTN3 mRNA (PMID 34911549)
- [Air Pollutants results in increased abundance of [Ozone co-treated with Soot]] which results in increased expression of DCTPP1 mRNA (PMID 34911549)
- [Air Pollutants results in increased abundance of Ozone] which results in increased expression of DCTPP1 mRNA (PMID 34911549)
- [Air Pollutants results in increased abundance of Ozone] which results in decreased expression of DDAH2 mRNA (PMID 34911549)
- [Air Pollutants results in increased abundance of Ozone] which results in decreased expression of DDC mRNA (PMID 27106289, 34911549)
- [Air Pollutants results in increased abundance of Particulate Matter] which results in increased expression of DDHD2 mRNA (PMID 29883952)
- [Air Pollutants results in increased abundance of [Ozone co-treated with Soot]] which results in increased expression of DDIAS mRNA (PMID 34911549)
- [Air Pollutants results in increased abundance of Ozone] which results in increased expression of DDIAS mRNA (PMID 34911549)
- [Air Pollutants results in increased abundance of [Ozone co-treated with Soot]] which results in decreased expression of DDIT3 mRNA (PMID 34911549)
- [Air Pollutants results in increased abundance of Particulate Matter] which results in increased expression of DDIT3 mRNA (PMID 36008994)
- [Air Pollutants results in increased abundance of Particulate Matter] which results in increased expression of DDIT3 protein (PMID 37263574)
- [Vitamin B 6 co-treated with Vitamin B 12 co-treated with Folic Acid] inhibits the reaction [[Air Pollutants results in increased abundance of Particulate Matter] which results in increased expression of DDIT3 protein] (PMID 37263574)
- [Air Pollutants results in increased abundance of Particulate Matter] which results in increased expression of DDN mRNA (PMID 32579111)
- [Air Pollutants results in increased abundance of Particulate Matter] which results in increased expression of DDO mRNA (PMID 32579111)
- [Air Pollutants results in increased abundance of Particulate Matter] which results in increased expression of DDX23 mRNA (PMID 32579111)
- [Air Pollutants results in increased abundance of Particulate Matter] which results in increased expression of DDX25 mRNA (PMID 32579111)
- [Air Pollutants results in increased abundance of Ozone] which results in decreased expression of DDX27 mRNA (PMID 27106289)
- [Air Pollutants results in increased abundance of Particulate Matter] which affects the expression of DDX31 mRNA (PMID 32636363)
- [Air Pollutants results in increased abundance of [Ozone co-treated with Soot]] which results in increased expression of DDX39A mRNA (PMID 34911549)
- [Air Pollutants results in increased abundance of Particulate Matter] which affects the expression of DDX3Y mRNA (PMID 32636363)
- [Air Pollutants results in increased abundance of Particulate Matter] which results in decreased expression of DDX3Y mRNA (PMID 39002939)
- [Air Pollutants results in increased abundance of Ozone] which results in decreased expression of DDX4 mRNA (PMID 27106289)
- [Air Pollutants results in increased abundance of [Ozone co-treated with Soot]] which results in increased expression of DDX41 mRNA (PMID 34911549)
- [Air Pollutants results in increased abundance of Ozone] which results in increased expression of DDX41 mRNA (PMID 34911549)
- [Air Pollutants results in increased abundance of Soot] which results in increased expression of DDX41 mRNA (PMID 34911549)
- [Air Pollutants results in increased abundance of Particulate Matter] which results in increased expression of DDX59 mRNA (PMID 29883952)
- [Air Pollutants results in increased abundance of Soot] which results in decreased expression of DDX6 mRNA (PMID 34911549)
- [Air Pollutants results in increased abundance of [Ozone co-treated with Soot]] which results in decreased expression of DDX60 mRNA (PMID 34911549)
- [Air Pollutants results in increased abundance of Particulate Matter] which results in increased expression of DDX60 mRNA (PMID 36008994)
- [Air Pollutants results in increased abundance of Particulate Matter] which results in increased expression of DEFB6 mRNA (PMID 29883952)
- [Air Pollutants results in increased abundance of Ozone] which results in increased expression of DEFB7 mRNA (PMID 27106289)
